Midostaurin (JAN/USAN/INN)
KEGG drug D05029
Also called: Rydapt (TN)

Properties:
Formula: C35H30N4O4
Exact mass: 570.2267
Mol weight: 570.64

Efficacy:
Antineoplastic, Receptor tyrosine kinase inhibitor

Diseases:
Acute myeloid leukemia (FLT3 mutation positive)
Systemic mastocytosis

Targets:
FLT3* (CD135) [HSA_VAR:2322v1 2322v2]
KIT (CD117)
PDGFR
VEGFR2 (KDR)
PRKCA
PRKCB
PRKCG

Pathways of the targets:
MAPK signaling pathway (hsa04010)
PI3K-Akt signaling pathway (hsa04151)
VEGF signaling pathway (hsa04370)
Leukocyte transendothelial migration (hsa04670)
Pathways in cancer (hsa05200)
Acute myeloid leukemia (hsa05221)

Networks:
Acute myeloid leukemia (nt06275)

Metabolism:
Enzyme: CYP3A4

Class:
Antineoplastic
DG01918  Tyrosine kinase inhibitor
DG01917  Receptor tyrosine kinase inhibitor
Metabolizing enzyme substrate
DG01633  CYP3A/CYP3A4 substrate
DG02913  CYP3A4 substrate

Classification:
Anatomical Therapeutic Chemical (ATC) classification > L ANTINEOPLASTIC AND IMMUNOMODULATING AGENTS > L01 ANTINEOPLASTIC AGENTS > L01E PROTEIN KINASE INHIBITORS > L01EX Other protein kinase inhibitors > L01EX10 Midostaurin
USP drug classification > Antineoplastics > Molecular Target Inhibitors > Multitargeted Kinase Inhibitors, FLT3 > Midostaurin
Drug groups > Antineoplastic > DG01918  Tyrosine kinase inhibitor > DG01917  Receptor tyrosine kinase inhibitor
Drug groups > Metabolizing enzyme substrate > DG01633  CYP3A/CYP3A4 substrate > DG02913  CYP3A4 substrate
Target-based classification of drugs > Protein kinases > Serine/threonine kinases > AGC group > PRKCA
Target-based classification of drugs > Protein kinases > Serine/threonine kinases > AGC group > PRKCB
Target-based classification of drugs > Protein kinases > Serine/threonine kinases > AGC group > PRKCG
Target-based classification of drugs > Protein kinases > Receptor tyrosine kinases (RTK) > PDGFR family > PDGFR
Target-based classification of drugs > Protein kinases > Receptor tyrosine kinases (RTK) > PDGFR family > KIT (CD117)
Target-based classification of drugs > Protein kinases > Receptor tyrosine kinases (RTK) > PDGFR family > FLT3* (CD135) [HSA_VAR:2322v1 2322v2]
Target-based classification of drugs > Protein kinases > Receptor tyrosine kinases (RTK) > VEGFR family > VEGFR2 (KDR)
New drug approvals in the USA [br08319.html] > New molecular entities and new therapeutic biological products
New drug approvals in Europe [br08329.html] > European public assessment reports (EPAR) authorised medicine
New drug approvals in the USA, Europe and Japan [br08328.html] > Approval dates by FDA, EMA and PMDA
Drug metabolizing enzymes and transporters [br08309.html] > Drug metabolizing enzymes
Pharmacogenomic biomarkers [br08341.html] > Somatic variations in targeted cancer therapies

Comment:
ATC code: L01EX10
Product: D05029<US>

Cross-references:
CAS: 120685-11-2
PubChem: 47206756
PDB-CCD: 2K2[PDBj]
LigandBox: D05029
NIKKAJI: J492.319G
